# ALDOC
Type: protein
Organism: Homo sapiens
Identifier: P09972
Protein name: Fructose-bisphosphate aldolase C

Targets:
ALDOC up-regulates the quantity of D-glyceraldehyde 3-phosphate(2-) (small molecule) by chemical modification. PMID 16051738
ALDOC up-regulates the quantity of glycerone phosphate(2-) (small molecule) by chemical modification. PMID 16051738
ALDOC down-regulates the quantity of beta-D-fructofuranose 1,6-bisphosphate(4-) (small molecule) by chemical modification. PMID 16051738